The putative inhibitory role of FynT kinase activity in modulating DHA-induced pyroptosis and downstream caspase-3 activation in astrocytic cells
Fyn-T Kinase Regulates DHA-Induced Pyroptosis in Immortalized Normal Human Astrocytes. Ai Ling Cheng, et al. Cells. 2025 Oct;14(19). PMC12523382, F6

Schematic overview of the putative inhibitory role of FynT kinase activity in modulating DHA-induced pyroptosis and downstream caspase-3 activation in astrocytic cells. Our findings suggest FynT involvement in the DHA-induced caspase-1/GSDMD-mediated pyroptotic process, which may also negatively modulate the downstream activation of apoptotic caspase-3. This pathway is likely distinct from the mitochondrial apoptotic pathway, which involves the mitochondrial apoptotic markers Bax and Bcl-2 in astrocytes. FynT involvement in caspase-3-mediated apoptosis is suggested by our results, but requires confirmatory follow-up studies

Candidate Homo sapiens genes, from OCR of the figure and alias matching: IL18, IL1A, IL1B, LDHA, LDHB, LDHC, TNFRSF1A, FAS, FASN, BCL2, TNFRSF1B, TNFRSF10A, TNFRSF10B, TNFRSF10C, TNFRSF10D
